Pathway figure: Sphingolipid regulation of ezrin, radixin, and moesin protein families: implications for cell dynamics,
Paper: Sphingolipid regulation of ezrin, radixin, and moesin protein families: implications for cell dynamics,. Mohamad Adada, et al. Biochim Biophys Acta. ;1841(5):727-737. PMC3888837, F1

Caption: This figure illustrates the sphingolipid metabolic pathway described in the text along with the structure of each product. It emphasizes the opposing roles played by two major bioactive products of sphingolipid metabolism, ceramide and sphingosine-1-phosphate. While ceramide is known to play a role in cell cycle arrest and apoptosis, S1P is known to be involved in promoting cell proliferation, inflammation, migration, and invasion. Glu (Glucose), Gal (Galactose), GCS (Glucosylceramide Synthase), GBA (Glucocerebrosidase), CK (ceramide kinase), SMS (sphingomyelin synthase), SMase (sphingomyelinase), CDase (Ceramidase), CerS (Ceramide Synthase), SK (sphingosine kinase), S1PPase (S1P Phosphatase).
